Organism: Homo sapiens
Source: PhosphoSitePlus regulatory sites

Modified sites with a known effect (1):
- Y192 phosphorylation: ESKEEDFyEDLDRFE | function: molecular association, regulation | protein binding: Src (induced); Fyn (induced) | PMID 16079134

Protein: GUCY1B1 (guanylate cyclase 1 soluble subunit beta 1)
Protein type: EC 4.6.1.2; Guanylyl cyclase; Lyase; Nucleotide Metabolism - purine; Receptor, misc.
UniProt: Q02153
